Protein: Ripk2 (receptor (TNFRSF)-interacting serine-threonine kinase 2)
Species: Mus musculus
Database: PhosphoSitePlus regulatory sites
Protein type: EC 2.7.10.2; EC 2.7.11.1; KINASE; Kinase, protein; Protein kinase, Ser/Thr (non-receptor); Protein kinase, TKL; Protein kinase, tyrosine (non-receptor)
UniProt: P58801

Modified sites with a known effect (1):
- K209 ubiquitylation: QKSRASVkHDIYSYA | domain PK_Tyr_Ser-Thr | function: phosphorylation; enzymatic activity, induced | process: signaling pathway regulation | note: regulation NOD2 signaling | PMID 23109427
